Data on one enzyme class from the literature (BRENDA)
Reaction: Selective cleavage of -Arg18-/- and -Arg47-/- bonds in coagulogen to form coagulin and fragments
Natural substrates and products in Limulus polyphemus: coagulogen + H2O -> coagulin + propeptide [Abate 2017]
Substrates and products in Limulus polyphemus: benzyloxycarbonyl-Leu-Gly-Arg-4-aminophenyl ester + H2O -> benzyloxycarbonyl-Leu-Gly-Arg + 4-aminophenol [Inoue 2013]; coagulogen + H2O -> coagulin + propeptide (chromogenic substrate) [Abate 2017]; the clotting enzyme can be used in the Limulus amebocytelysate (LAL) assay. The kinetic chromogenic LAL assay uses a synthetic peptide-4-nitroanilide substrate that is cleaved by the clotting enzyme, resulting in a product that exhibits a yellow colour. The intensity of the yellow colour or the rate of colour formation correlates with the concentration of LPS in the assayed samples. The coagulation cascade of the LAL system can also be activated via activation of factor G by fungal glucans, although the activation of factor C, which then activates factor B, by LPS is many times more sensitive. Assay method development and evaluation, overview [Abate 2017]; peptide-4-nitroanilide + H2O -> peptide + 4-nitroaniline [Abate 2017]
Function in Limulus polyphemus: metabolism (the enzyme is part of the clotting cascade of Limulus polyphemus. Factor C, the first component of the cascade, is a serine protease that is activated by endotoxin binding. The cascade, initiated by lipopolysaccharide, culminates in the activation of the pro-clotting enzyme to its active form, the clotting enzyme, which in turn acts on coagulogen to convert it into the coagulin clot) [Abate 2017]
Source tissue in Limulus polyphemus: amebocyte [Abate 2017]
Post-translational modification in Limulus polyphemus: proteolytic modification (the pro-clotting enzyme is activated by cleavage through factor B or factor G, the latter with less activity) [Abate 2017]
Application in Limulus polyphemus: analysis (screen-printed endotoxin sensor based on amperometric detection of protease activity. The amperometric measurement with a screen-printed electrode provides compact, low-cost, and easy-to-use sensors for on-site monitoring of endotoxin) [Inoue 2013]
Source tissue in Tachypleus tridentatus: hemocyte (hemocyte lysate) [Nakamura 1985]
Post-translational modification in Tachypleus tridentatus: glycoprotein (11% carbohydrate content, contains 11 and 10 residues of glucosamine and galactosamine, resp) [Nakamura 1985]; does not contain gamma-carboxyglutamic acid [Nakamura 1985]; proteolytic modification (inactive proenzyme of 54 kDa is converted to its active form of 25 kDa + 31 kDa by purified factor B or by trypsin. Heavy and light chain of active form are bridged by a disulfide linkage) [Nakamura 1985]
Subunits in Tachypleus tridentatus: dimer (inactive proenzyme, 1 * 54000, active enzyme, 1 * 25000 + 1 * 31000, SDS-PAGE) [Nakamura 1985]; serine active site of enzyme is within the heavy chain [Nakamura 1985]
Molecular weight in Tachypleus tridentatus: 25000 Da (inactive proenzyme, 1 * 54000, active enzyme, 1 * 25000 + 1 * 31000, SDS-PAGE) [Nakamura 1985]; 31000 Da (inactive proenzyme, 1 * 54000, active enzyme, 1 * 25000 + 1 * 31000, SDS-PAGE) [Nakamura 1985]; 54000 Da (SDS-PAGE, absence of 2-mercaptoethanol) [Nakamura 1985]
Substrates and products in Limulus sp.: Coagulogen + H2O -> Coagulin + fragments [Muta 1990]
Activators (+) in Limulus sp.: activated by limulus clotting factor B [Muta 1990]
Localisation in Limulus sp.: intracellular (zymogen) [Muta 1990]; zymogen granule [Muta 1990]
Source tissue in Limulus sp.: hemocyte [Muta 1990]
Post-translational modification in Limulus sp.: glycoprotein (3 potential glycosylation sites for N-linked carbohydrate chains. Moreover the zymogen contains 6 O-linked carbohydrate chains in the amino-terminal light chain generated after activation) [Muta 1990]
Molecular weight in Limulus sp.: 38190 Da (Limulus sp., calculation from nucleotide sequence, mature protein) [Muta 1990]
Cloning in Limulus sp.: of proclotting enzyme, the zymogen of clotting enzyme [Muta 1990]

Enzyme: EC 3.4.21.86: Limulus clotting enzyme.
Class: Hydrolases > Acting on peptide bonds (peptidases) > Serine endopeptidases
Synonyms: Clotting enzyme, Limulus clotting enzyme
Protein in Limulus polyphemus: studied in [Inoue 2013, Abate 2017]
Names used in Limulus polyphemus: Clotting enzyme [Abate 2017]
Protein in Tachypleus tridentatus: studied in [Nakamura 1985]
Protein in Limulus sp.: studied in [Muta 1990]

References:
[Muta 1990] Muta, T.; Hashimoto, R.; Miyata, T.; Nishimura, H.; Toh, Y.; Iwanaga, S. Proclotting enzyme from horseshoe crab hemocytes. cDNA cloning, disulfide locations, and subcellular localization (1990), J. Biol. Chem., 265, 22426-22433.
[Nakamura 1985] Nakamura, T.; Morita, T.; Iwanaga, S. Intracellular proclotting enzyme in limulus (Tachypleus tridentatus) hemocytes: its purification and properties (1985), J. Biochem., 97, 1561-1574.
[Inoue 2013] Inoue, K.Y.; Takano, S.; Takahashi, S.; Ishida, Y.; Ino, K.; Shiku, H.; Matsue, T. A screen-printed endotoxin sensor based on amperometry using a novel p-aminophenol conjugated substrate for a Limulus amebocyte lysate protease reaction (2013), Analyst, 138, 6523-6531.
[Abate 2017] Abate, W.; Sattar, A.A.; Liu, J.; Conway, M.E.; Jackson, S.K. Evaluation of recombinant factor C assay for the detection of divergent lipopolysaccharide structural species and comparison with Limulus amebocyte lysate-based assays and a human monocyte activity assay (2017), J. Med. Microbiol., 66, 888-897 .